# 20-Hydroxy-3-oxopregn-4-en-21-al
KEGG compound C04108

Properties:
  Formula: C21H30O3
  Exact mass: 330.2195
  Mol weight: 330.46

Reactions:
  11-Deoxycorticosterone <=> 20-Hydroxy-3-oxopregn-4-en-21-al (R04165, EC 5.3.1.21)

Classification:
  Lipids > ST  Sterol lipids > ST02 Steroids > ST0203 C21 steroids (gluco/mineralocorticoids, progestogins) and derivatives

Cross-references:
  PubChem: 6798
  ChEBI: 15690
  LIPIDMAPS: LMST02030181
  J-GLOBAL: J2.746.332K
